Cadmium Chloride
Polypheretima elongata, Comparative Toxicogenomics Database, MeSH D019256

Cadmium Chloride binds to protein:
- MT2 (PMID 18834958)
